# violaxanthin-neoxanthin isomerase (epoxide-opening)
KEGG reaction R06948

Equation
Violaxanthin <=> Neoxanthin

Compounds
- Neoxanthin (C08606, C40H56O4)
- Violaxanthin (C08614, C40H56O4)

Substrate-product pairs
- Neoxanthin / Violaxanthin (RC01639)

Pathways
- Carotenoid biosynthesis (map00906)
- Metabolic pathways (map01100)
- Biosynthesis of secondary metabolites (map01110)

Enzymes
- neoxanthin synthase (EC 5.3.99.9)

Orthologs
- neoxanthin synthase (NSY, K14594)

Cross-references
- RHEA: 10131
